1,3-diphosphateglycerate (cpd29946) in ModelSEED biochemistry

Formed in:
- ATP + 3-Phosphoglycerate <=> ADP + 1,3-diphosphateglycerate (rxn32521, EC 2.7.2.3)
- NAD + Phosphate + 2 H+ + Glyceraldehyde3-phosphate <=> NADH + 1,3-diphosphateglycerate (rxn33210, EC 1.2.1.12)
- 1,3-diphosphateglycerate [inside] <=> 1,3-diphosphateglycerate [outside] (rxn33459)
- NADP + Phosphate + 2 H+ + Glyceraldehyde3-phosphate <=> NADPH + 1,3-diphosphateglycerate (rxn33477, EC 1.2.1.13, 1.2.1.59)